type 4 fimbrial biogenesis protein PilY2 (pilY2, PA4555)

Organism: Pseudomonas aeruginosa PAO1
Location: Unknown
General function: type IV pilus-dependent motility